Complex: TNFRSF8-TNFSF8 complex
Species: Homo sapiens
Database: CORUM
Description: TNFRSF8 (CD30) is a type I membrane glycoprotein that is predominantly expressed on lymphoid cells (PMID: 15033921). TNFSF8 (CD30L; CD153), the ligand for TNFRSF8, is a type II membrane glycoprotein that is expressed on activated T cells, activated macrophages, B cells, neutrophils and eosinophils (PMID: 11754357; 8391931). In their active conformation, both TNFRSF8 (CD30) and TNFSF8 (CD30L) form self-assembling noncovalent trimers (PMID: 23606932). Binding of TNFSF8 to TNFRSF8 enhances the proliferation and cytokine production of activated T cells. The soluble form of TNFRSF8 binds to TNFSF8 with high affinity and blocks the biological activity of TNFSF8 (PMID: 11754357). A second, shorter, isoform of TNFSF8 (CD30) has been detected that has no discernable pro-inflammatory function. TNFSF8 (CD30) isoform 2 also interacts with the receptor TNFRSF8 (CD30) and prevents the interaction of the canonical isoform 1 with the receptor, resulting in a partial blockage of TNFSF8 isoform 1-mediated signaling (PMID: 38534788). At the time of annotation isoform 2 was not presented in the UniProt database.
Synonyms: CD30-CD30L complex; CD30-CD153 complex
Functions: tumor necrosis factor receptor superfamily complex; tumor necrosis factor receptor activity; tumor necrosis factor-mediated signaling pathway; regulation of T cell proliferation
Disease: Increased TNFRSF8 (CD30) expression is found in the malignant cells of Hodgkin's disease, in anaplastic large cell lymphoma (ALCL), and in adult T cell leukemia (PMID: 15033921). Upregulation of TNFRSF8 (CD30) and TNFSF8 (CD30L) is also linked to leukocytes in patients with chronic inflammatory diseases, including lupus erythematosus, asthma, rheumatoid arthritis and atopic dermatitis (PMID: 19760074).
Drugs: Brentuximab vedotin is a TNFRSF8 (CD30)-directed antibody-drug (MMAE) conjugate approved for the treatment of relapsed Hodgkin’s and systemic anaplastic large cell lymphomas (PMID: 23155186). Once bound to CD30, brentuximab vedotin is internalized and MMAE is released. MMAE inhibits microtubule assembly and polymerization thereby causing G2/M cell cycle arrest followed by apoptotic cell death (PMID: 23606932). Brentuximab vedotin interfers with NFkappaB signaling, indicating that brentuximab vedotin is not only cytotoxic, but also has an effect on the CD30-CD30L signaling pathway (PMID: 38188299; 21619423; 27105521).
Cell line: PBT cells
Purification: coimmunoprecipitation; function-based confidence
Reference: PMID 8391931

Subunits (2):
- TNFRSF8 (TNF receptor superfamily member 8): Tumor necrosis factor receptor superfamily member 8; 3 copies
- TNFSF8 (TNF superfamily member 8): Tumor necrosis factor ligand superfamily member 8; 3 copies
